Gpr119 (MGI:MGI:2668412)
GO-CAM causal activity model. Organism: Mus musculus.

Annotated activities:
- Gpr119 acts causally upstream of or within insulin secretion [direct assay: PMID 15607732]
- Gpr119 has phosphatidylcholine binding [direct assay: PMID 15607732]
Other statements:
- Gpr119 (part of signaling receptor complex) [sequence orthology: PMID 23382219]